PLB2 (SGD:S000004608)
GO-CAM causal activity model. Organism: Saccharomyces cerevisiae S288C.

Annotated activities:
- PLB2 acts in glycerophospholipid metabolic process [PMID 10497163]
- PLB2 has phosphatidylcholine lysophospholipase A1 activity [PMID 10497163]
Other statements:
- PLB2 (located in cell periphery) [PMID 26928762]
- PLB2 (located in extracellular region) [PMID 10497163]
- PLB2 (located in fungal-type cell wall) [PMID 10383953]